Participants:
- N(6),N(6)-dimethyl-L-lysyl(4)-[histone H3]: GENERIC:15540; reactive part N(6),N(6)-dimethyl-L-lysine residue (CHEBI:61976, position 4)
- S-adenosyl-L-methionine [S-adenosyl-L-methionine zwitterion]: CHEBI:59789; formula C15H23N6O5S, charge 1; SMILES C[S+](CC[C@H]([NH3+])C(=O)[O-])C[C@H]1O[C@@H](n2cnc3c(N)ncnc32)[C@H](O)[C@@H]1O
- N(6),N(6),N(6)-trimethyl-L-lysyl(4)-[histone H3]: GENERIC:15537; reactive part N(6),N(6),N(6)-trimethyl-L-lysine residue (CHEBI:61961, position 4)
- S-adenosyl-L-homocysteine [S-adenosyl-L-homocysteine zwitterion]: CHEBI:57856; formula C14H20N6O5S, charge 0; SMILES Nc1ncnc2c1ncn2[C@@H]1O[C@H](CSCC[C@H]([NH3+])C(=O)[O-])[C@@H](O)[C@H]1O
- H(+) [hydron]: CHEBI:15378; formula H, charge 1; SMILES [H+]
Reaction SMILES (left to right): *N[C@@H](CCCC[NH+](C)C)C(*)=O.C[S+](CC[C@H]([NH3+])C(=O)[O-])C[C@H]1O[C@@H](N2C=NC3=C2N=CN=C3N)[C@H](O)[C@@H]1O>>*N[C@@H](CCCC[N+](C)(C)C)C(*)=O.NC1=NC=NC2=C1N=CN2[C@@H]1O[C@H](CSCC[C@H]([NH3+])C(=O)[O-])[C@@H](O)[C@H]1O.[H+]
Status: approved, chemically balanced.

Enzymes curated in Swiss-Prot (26 proteins, 23 organisms):
- Caenorhabditis elegans: set-2, Histone-lysine N-methyltransferase set-2 (Q18221; experimental; PMID:20555324, PMID:21527717)
- Homo sapiens (Human): SETD1A, Histone-lysine N-methyltransferase SETD1A (O15047; physiological direction left-to-right; experimental; PMID:25561738); PRDM7, Histone-lysine N-methyltransferase PRDM7 (Q9NQW5; physiological direction left-to-right; experimental; PMID:27129774); SETD1B, Histone-lysine N-methyltransferase SETD1B (Q9UPS6; physiological direction left-to-right; experimental; PMID:17355966, PMID:25561738)
- Saccharomyces cerevisiae (strain ATCC 204508 / S288c) (Baker's yeast): SET1, Histone-lysine N-methyltransferase, H3 lysine-4 specific (P38827; experimental; PMID:12353038, PMID:29071121)
- Aspergillus fumigatus (strain ATCC MYA-4609 / CBS 101355 / FGSC A1100 / Af293) (Neosartorya fumigata): set1, Histone-lysine N-methyltransferase, H3 lysine-4 specific (Q4WNH8; by similarity)
- Aspergillus nidulans (strain FGSC A4 / ATCC 38163 / CBS 112.46 / NRRL 194 / M139) (Emericella nidulans): set1, Histone-lysine N-methyltransferase, H3 lysine-4 specific (Q5B0Y5; by similarity)
- Aspergillus oryzae (strain ATCC 42149 / RIB 40) (Yellow koji mold): set1, Histone-lysine N-methyltransferase, H3 lysine-4 specific (Q2UMH3; by similarity)
- Candida albicans (strain SC5314 / ATCC MYA-2876) (Yeast): SET1, Histone-lysine N-methyltransferase, H3 lysine-4 specific (Q5ABG1; by similarity)
- Candida glabrata (strain ATCC 2001 / BCRC 20586 / JCM 3761 / NBRC 0622 / NRRL Y-65 / CBS 138) (Yeast) (Nakaseomyces glabratus): SET1, Histone-lysine N-methyltransferase, H3 lysine-4 specific (Q6FKB1; by similarity)
- Chaetomium globosum (strain ATCC 6205 / CBS 148.51 / DSM 1962 / NBRC 6347 / NRRL 1970) (Soil fungus): SET1, Histone-lysine N-methyltransferase, H3 lysine-4 specific (Q2GWF3; by similarity)
- Coccidioides immitis (strain RS) (Valley fever fungus): SET1, Histone-lysine N-methyltransferase, H3 lysine-4 specific (Q1DR06; by similarity)
- Cryptococcus deneoformans (strain B-3501A) (Cryptococcus neoformans var. neoformans serotype D): SET1, Histone-lysine N-methyltransferase, H3 lysine-4 specific (P0CO27; by similarity)
- Cryptococcus deneoformans (strain JEC21 / ATCC MYA-565) (Cryptococcus neoformans var. neoformans serotype D): SET1, Histone-lysine N-methyltransferase, H3 lysine-4 specific (P0CO26; by similarity)
- Debaryomyces hansenii (strain ATCC 36239 / CBS 767 / BCRC 21394 / JCM 1990 / NBRC 0083 / IGC 2968) (Yeast) (Torulaspora hansenii): SET1, Histone-lysine N-methyltransferase, H3 lysine-4 specific (Q6BKL7; by similarity)
- Dictyostelium discoideum (Social amoeba): set1, Histone-lysine N-methyltransferase set1 (Q54HS3; by similarity)
- Drosophila melanogaster (Fruit fly): Set1, Histone-lysine N-methyltransferase SETD1 (Q5LJZ2; by similarity)
- Eremothecium gossypii (strain ATCC 10895 / CBS 109.51 / FGSC 9923 / NRRL Y-1056) (Yeast) (Ashbya gossypii): SET1, Histone-lysine N-methyltransferase, H3 lysine-4 specific (Q75D88; by similarity)
- Gibberella zeae (strain ATCC MYA-4620 / CBS 123657 / FGSC 9075 / NRRL 31084 / PH-1) (Wheat head blight fungus) (Fusarium graminearum): SET1, Histone-lysine N-methyltransferase, H3 lysine-4 specific (Q4I5R3; by similarity)
- Kluyveromyces lactis (strain ATCC 8585 / CBS 2359 / DSM 70799 / NBRC 1267 / NRRL Y-1140 / WM37) (Yeast) (Candida sphaerica): SET1, Histone-lysine N-methyltransferase, H3 lysine-4 specific (Q6CIT4; by similarity)
- Mus musculus (Mouse): Setd1a, Histone-lysine N-methyltransferase SETD1A (E9PYH6; physiological direction left-to-right; curator inference; PMID:24550110); Setd1b, Histone-lysine N-methyltransferase SETD1B (Q8CFT2; physiological direction left-to-right; by similarity)
- Mycosarcoma maydis (Corn smut fungus) (Ustilago maydis): SET1, Histone-lysine N-methyltransferase, H3 lysine-4 specific (Q4PB36; by similarity)
- Neurospora crassa (strain ATCC 24698 / 74-OR23-1A / CBS 708.71 / DSM 1257 / FGSC 987): set-1, Histone-lysine N-methyltransferase, H3 lysine-4 specific (Q8X0S9; by similarity)
- Schizosaccharomyces pombe (strain 972 / ATCC 24843) (Fission yeast): set1, Histone-lysine N-methyltransferase, H3 lysine-4 specific (Q9Y7R4; by similarity)
- Yarrowia lipolytica (strain CLIB 122 / E 150) (Yeast) (Candida lipolytica): SET1, Histone-lysine N-methyltransferase, H3 lysine-4 specific (Q6CEK8; by similarity)

Literature: PMID:15235609, PMID:12453419, PMID:16292313, PMID:27129774, PMID:12540855

These participants make up RHEA:60272: N(6),N(6)-dimethyl-L-lysyl(4)-[histone H3] + S-adenosyl-L-methionine = N(6),N(6),N(6)-trimethyl-L-lysyl(4)-[histone H3] + S-adenosyl-L-homocysteine + H(+)
Cross-references: MetaCyc RXN-20610
Comment: RHEA:60272 part of RHEA:60260
Specific form of: N(6),N(6)-dimethyl-L-lysyl-[histone] + S-adenosyl-L-methionine = N(6),N(6),N(6)-trimethyl-L-lysyl-[histone] + S-adenosyl-L-homocysteine + H(+) (RHEA:21840)
